Organism: Homo sapiens
Source: UniProt family, family

Members (17):
CRABP1, CRABP2, FABP1, FABP12, FABP2, FABP3, FABP4, FABP5, FABP5P3, FABP6, FABP7, FABP9, PMP2, RBP1, RBP2, RBP5, RBP7

Category: Calycin superfamily, Fatty-acid binding protein (FABP)